Tetrahydrofolate interconversion in Streptococcus pyogenes serotype M3 (strain SSI-1)

Class: One-carbon metabolism

Member: Formate--tetrahydrofolate ligase 1, gene fhs1 (SPs1053), UniProt P0DF91, EC 6.3.4.3
  (6S)-5,6,7,8-tetrahydrofolate + formate + ATP = (6R)-10-formyltetrahydrofolate + ADP + phosphate [RHEA:20221]
  Evidence for the pathway: by sequence model
Member: Formate--tetrahydrofolate ligase 2, gene fhs2 (SPs1773), UniProt P0DF93, EC 6.3.4.3
  (6S)-5,6,7,8-tetrahydrofolate + formate + ATP = (6R)-10-formyltetrahydrofolate + ADP + phosphate [RHEA:20221]
  Evidence for the pathway: by sequence model
Member: Bifunctional protein FolD, gene folD (SPs0705), UniProt P0DF89, EC 1.5.1.5, 3.5.4.9
  (6R)-5,10-methylene-5,6,7,8-tetrahydrofolate + NADP(+) = (6R)-5,10-methenyltetrahydrofolate + NADPH [RHEA:22812]
  (6R)-5,10-methenyltetrahydrofolate + H2O = (6R)-10-formyltetrahydrofolate + H(+) [RHEA:23700]
  Evidence for the pathway: by sequence model
Member: Serine hydroxymethyltransferase, gene glyA (SPs1002), UniProt P0DF71, EC 2.1.2.1
  (6R)-5,10-methylene-5,6,7,8-tetrahydrofolate + glycine + H2O = (6S)-5,6,7,8-tetrahydrofolate + L-serine [RHEA:15481]
  Cofactors: pyridoxal 5'-phosphate
  Location: Cytoplasm
  Evidence for the pathway: by sequence model
